CYP2A13 (Homo sapiens): relations recorded in Recon X
The pairs below are inferred automatically from reactions and complexes. Any citations are for those, not for the pair itself.

CYP2A13 catalyses a step that follows the step catalysed by ACSL1 [PMID 9694844, 9784915]; ACSL3 [PMID 9694844, 9784915]; ACSL4 [PMID 9694844, 9784915]; ACSL5 [PMID 9694844, 9784915]; EPHX1; HSD17B2 [PMID 8099587, 9380738]; HSD17B7 [PMID 9380738, 12732193]; SLC27A2 [PMID 9694844, 9784915]; STS [PMID 2668275, 6957717, 10337002, 12038704].
CYP2A13 catalyses a step that precedes the step catalysed by ACSL1 [PMID 9694844, 9784915]; ACSL3 [PMID 9694844, 9784915]; ACSL4 [PMID 9694844, 9784915]; ACSL5 [PMID 9694844, 9784915]; EPHX1; SLC27A2 [PMID 9694844, 9784915].
CYP2A13 controls consumption of 17beta-estradiol [PMID 9380738]; arachidonate [PMID 8631948, 8651708, 8913342, 11451964]; benzo[a]pyrene; coumarin [PMID 9827545, 15196988, 15579107, 15665333, 17922361, 22486895]; dibenzo[a,l]pyrene; estrone [PMID 10337002, 12038704].
CYP2A13 controls production of 11,12-EET [PMID 8651708]; 14,15-EET [PMID 8631948, 8651708, 8913342, 11451964]; 16alpha-hydroxyestrone [PMID 10337002, 12038704]; 2-hydroxy-17beta-estradiol [PMID 9380738]; 5,6-EET [PMID 8631948, 8651708, 8913342, 11451964]; 8,9-EET [PMID 8631948, 8651708, 8913342, 11451964]; FAD [PMID 8651708]; umbelliferone [PMID 9827545, 15196988, 15579107, 15665333].